Organism: Homo sapiens

Complexes listed under this subunit:
1. [this subunit] x2 [PDB; PDB:2h8k]

Subunit: SULT1C3